Isopentenyl diphosphate biosynthesis via DXP pathway in Parabacteroides distasonis (strain ATCC 8503 / DSM 20701 / CIP 104284 / JCM 5825 / NCTC 11152)

Class: Isoprenoid biosynthesis

Sub-pathway: isopentenyl diphosphate from 1-deoxy-D-xylulose 5-phosphate
Step 3 of 6: 4-diphosphocytidyl-2-C-methyl-D-erythritol kinase, gene ispE (BDI_0715), UniProt A6L9X1, EC 2.7.1.148
  4-CDP-2-C-methyl-D-erythritol + ATP = 4-CDP-2-C-methyl-D-erythritol 2-phosphate + ADP + H(+) [RHEA:18437]
  Function: Catalyzes the phosphorylation of the position 2 hydroxy group of 4-diphosphocytidyl-2C-methyl-D-erythritol.
  Evidence for the pathway: by sequence model
Step 4 of 6: 2-C-methyl-D-erythritol 2,4-cyclodiphosphate synthase, gene ispF (BDI_2574), UniProt A6LF29, EC 4.6.1.12
  4-CDP-2-C-methyl-D-erythritol 2-phosphate = 2-C-methyl-D-erythritol 2,4-cyclic diphosphate + CMP [RHEA:23864]
  Cofactors: a divalent metal cation
  Evidence for the pathway: by sequence model
Step 5 of 6: 4-hydroxy-3-methylbut-2-en-1-yl diphosphate synthase (flavodoxin), gene ispG (BDI_3173), UniProt A6LGR5, EC 1.17.7.3
  (2E)-4-hydroxy-3-methylbut-2-enyl diphosphate + oxidized [flavodoxin] + H2O + 2 H(+) = 2-C-methyl-D-erythritol 2,4-cyclic diphosphate + reduced [flavodoxin] [RHEA:43604]
  Cofactors: [4Fe-4S] cluster
  Function: Converts 2C-methyl-D-erythritol 2,4-cyclodiphosphate (ME-2,4cPP) into 1-hydroxy-2-methyl-2-(E)-butenyl 4-diphosphate.
  Evidence for the pathway: by sequence model
Step 6 of 6: 4-hydroxy-3-methylbut-2-enyl diphosphate reductase, gene ispH (BDI_3740), UniProt A6LIB3, EC 1.17.7.4
  isopentenyl diphosphate + 2 oxidized [2Fe-2S]-[ferredoxin] + H2O = (2E)-4-hydroxy-3-methylbut-2-enyl diphosphate + 2 reduced [2Fe-2S]-[ferredoxin] + 2 H(+) [RHEA:24488]
  dimethylallyl diphosphate + 2 oxidized [2Fe-2S]-[ferredoxin] + H2O = (2E)-4-hydroxy-3-methylbut-2-enyl diphosphate + 2 reduced [2Fe-2S]-[ferredoxin] + 2 H(+) [RHEA:24825]
  Cofactors: [4Fe-4S] cluster
  Function: Catalyzes the conversion of 1-hydroxy-2-methyl-2-(E)-butenyl 4-diphosphate (HMBPP) into a mixture of isopentenyl diphosphate (IPP) and dimethylallyl diphosphate (DMAPP). Acts in the terminal step of the DOXP/MEP pathway for isoprenoid precursor biosynthesis.
  Evidence for the pathway: by sequence model
